Organism: Sphingopyxis alaskensis RB2256
Source: RegPrecise 3
Regulator type: Transcription factor
Regulation mode: activator (repressor)
Size: 11 genes in 4 operons
Method: comparative genomics reconstruction; positions are relative to the first gene's start codon

Regulated operons:
- ompW. Sites: ACATTGACCGGGATCAACGA at -97 (score 5.3); TGCTTGCGCTCCATCAATGC at -75 (score 4.6). Genes: ompW (Sala_1677): Outer membrane protein W precursor.
- hemN. Site: CCGTTGATGCCGATCAATGC at -51 (score 4.8). Genes: hemN (Sala_1668): Coproporphyrinogen III oxidase, oxygen-independent (EC 1.3.99.22).
- uspA. Site: GATTTGATGCGAATCAATGA at -69 (score 4.8). Genes: uspA (Sala_1679): Predicted universal stress protein UspA.
- ccoN-ccoO-ccoQ-ccoP-ccoG-ccoH-ccoI-ccoS. Sites: GCATTGATGGAGCGCAAGCA at -112 (score 4.6); TCGTTGATCCCGGTCAATGT at -90 (score 5.3). Genes: ccoN (Sala_1676): Cytochrome c oxidase subunit CcoN (EC 1.9.3.1); ccoO (Sala_1675): Cytochrome c oxidase subunit CcoO (EC 1.9.3.1); ccoQ (Sala_1674): Cytochrome c oxidase subunit CcoQ (EC 1.9.3.1); ccoP (Sala_1673): Cytochrome c oxidase subunit CcoP (EC 1.9.3.1); ccoG (Sala_1672): Type cbb3 cytochrome oxidase biogenesis protein CcoG, involved in Cu oxidation; ccoH (Sala_1671): Type cbb3 cytochrome oxidase biogenesis protein CcoH; ccoI (Sala_1670): Type cbb3 cytochrome oxidase biogenesis protein CcoI; Copper-translocating P-type ATPase (EC 3.6.3.4); ccoS (Sala_1669): Type cbb3 cytochrome oxidase biogenesis protein CcoS, involved in heme b insertion.

Regulon: FnrN regulon
Biological process: Oxidative stress response; Nitrogen fixation
Effector: Oxygen
Regulator family: CRP
Regulator locus tag: Sala_1678
Regulog: FnrN - Sphingomonadales
